AMD1 (Homo sapiens): relations recorded in KEGG
Pathway Commons derived these pairs by rule from the database's reactions. Any PMIDs belong to those reactions, and may not test the pair.

AMD1 catalyses a step that follows the step catalysed by GNMT; INMT.
AMD1 catalyses a step that precedes the step catalysed by GNMT; HNMT; INMT; KMT5B; METTL6; TPMT.